Organism: Homo sapiens

Regulation collected from pathway and interaction resources:
- CSNK2A1 (Casein kinase II subunit alpha) inhibits [this gene product] [PhosphoSite, SIGNOR, iPTMnet; PMID 23263282]
- CUL1+RBX1+SKP1 complex inhibits [this gene product] [SIGNOR; PMID 23263282]
- FBXO9 (F-box only protein 9) inhibits [this gene product] [IntAct, SIGNOR; PMID 23263282]
- AR (Androgen receptor) regulates transcription of [this gene product] [HTRIdb; PMID 20610535]
- Phosphorylation at Ser828 by CSNK2A1 [PhosphoSite, SIGNOR; PMID 23263282]
- Binding partners, no direction known: ATM [HINT, IntAct, SPIKE; PMID 20810650, 34838521, 20427287]; ATR [SPIKE; PMID 20427287, 20810650]; PRKDC [HINT, SPIKE; PMID 20371770, 20810650, 20427287]; SMG1 [HINT, SPIKE; PMID 20371770, 20810650, 20427287]; TELO2 [HINT, IntAct, KEGG, SPIKE; PMID 20371770, 20810650, 34838521, 20427287, 20801936]; TRRAP [HINT, SPIKE; PMID 20371770, 26496610, 20427287]

Intercellular roles and location: intracellular, transmembrane

Target: TTI1
Identifier: O43156
Protein name: TELO2-interacting protein 1 homolog